GCNT3 (Homo sapiens): relations recorded in HumanCyc
Pathway Commons derived these pairs by rule from the database's reactions. Any PMIDs belong to those reactions, and may not test the pair.

GCNT3 catalyses a step that follows the step catalysed by SLC35A3 [PMID 1329093, 9915862, 9988682, 10393322, 10753916, 15082721 and 2 more]; SLC35B4 [PMID 1329093, 9915862, 9988682, 10753916, 15911612, 35508452]; SLC35D2 [PMID 1329093, 9915862, 9988682, 10393322, 10753916, 15082721 and 2 more]; UAP1 [PMID 8025165, 9603950, 9915862, 35508452].
GCNT3 catalyses a step that precedes the step catalysed by NME1 [PMID 9915862, 9924799, 35508452]; NME2 [PMID 9915862, 9924799, 35508452]; NME2P1 [PMID 9915862, 35508452]; NME3 [PMID 9915862, 35508452]; NME4 [PMID 9098850, 9915862, 35508452]; NME5 [PMID 9915862, 35508452]; NME6 [PMID 9915862, 35508452]; NME7 [PMID 9915862, 35508452]; RRM1 [PMID 9915862, 16376858, 35508452]; RRM2 [PMID 9915862, 16376858, 35508452]; RRM2B [PMID 9915862, 35508452].